ZBTB16: innate immunity interactions
Curated in InnateDB. Organism: Homo sapiens.

PML interacts with ZBTB16 (physical association). anti tag coimmunoprecipitation, epithelial cell, cervical cancer cell line, PMID 19523849; affinity chromatography technology, PMID 9294197
RSAD2 interacts with ZBTB16 (physical association; RSAD2 dna). chromatin immunoprecipitation assays, monocyte, histiocytic lymphoma cell, PMID 19523849
TAB2 interacts with ZBTB16 (physical association). coimmunoprecipitation, epithelial cell, embryonic kidney cell line, PMID 21988832; affinity chromatography technology, PMID 21988832
ZBTB16 interacts with HDAC1 (physical association). anti tag coimmunoprecipitation, kidney cell line, PMID 19523849; affinity chromatography technology, PMID 11865059; affinity chromatography technology, PMID 9627120; affinity chromatography technology, PMID 19648967; affinity chromatography technology, PMID 24821727
ZBTB16 interacts with IFIT2 (physical association; IFIT2 dna). chromatin immunoprecipitation assays, monocyte, histiocytic lymphoma cell, PMID 19523849